MNXR204415: reaction in the MetaNetX namespace

Reaction: (S)-lactate (MNXM1371363) [side 1] + 15-deoxy-Delta(12,14)-prostaglandin D2 (MNXM734306) [side 2] = (S)-lactate (MNXM1371363) [side 2] + 15-deoxy-Delta(12,14)-prostaglandin D2 (MNXM734306) [side 1]
Mass and charge balanced. Transport between compartments.

The same reaction in each source database:
- VMH CE5304t: L-lactate [extracellular] + 15-deoxy-PGD2 [cytosol] => L-lactate [cytosol] + 15-deoxy-PGD2 [extracellular]
